Ortholog: Rubella virus protease/methyltransferase p150
KEGG ortholog K25925
Symbol: p150
EC: 3.4.22.-

Functional classification:
- KEGG Orthology (KO) > Brite Hierarchies > Protein families: metabolism > Peptidases and inhibitors
- KEGG Orthology (KO) > Brite Hierarchies > Viral protein families > Viral proteins
- Peptidases and inhibitors > Cysteine peptidases > Family C27
- Viral proteins > +ssRNA viruses > Rubella virus

References:
- Dominguez G et al. Sequence of the genome RNA of rubella virus: evidence for genetic rearrangement during togavirus evolution. Virology 177:225-38 (1990) PMID:2353453
- Wang X et al. Rescue of rubella virus replication-defective mutants using vaccinia virus recombinant expressing rubella virus nonstructural proteins. Virus Res 86:111-22 (2002) doi:10.1016/s0168-1702(02)00077-1
